Data on one enzyme class from the literature (BRENDA) (part 27 of 28)
Reaction: An aryl dialkyl phosphate + H2O = dialkyl phosphate + an aryl alcohol

Enzyme: EC 3.1.8.1: aryldialkylphosphatase.
Names used:
- phosphotriesterase; Brevundimonas diminuta, Agrobacterium tumefaciens, Escherichia coli, Saccharolobus solfataricus, Loligo vulgaris, Homo sapiens, Sulfolobus acidocaldarius, Mycobacterium tuberculosis, Streptomyces griseus, Streptomyces phaeochromogenes, Nocardia asteroides, Pseudarthrobacter oxydans, Rhodococcus corynebacterioides [Aubert 2004, Briseno-Roa 2006, Jackson 2005, Roodveldt 2005, Cho 2006, Elias 2007, Jackson 2006, Merone 2005, Blum 2006, Votchitseva 2006b, Elias 2008, Carletti 2009, Tsai 2010, Trovaslet-Leroy 2011, Porzio 2007, Jackson 2014, Goldsmith 2016, Zhang 2019, Bigley 2015, Ashani 2016, Santillan 2016a, Jacquet 2017, Santillan 2016b]
- phosphotriesterase homology protein (UniProt); Mycobacterium tuberculosis [Zhang 2019]
- phosphotriesterase-like lactonase; Saccharolobus solfataricus, Sulfolobus acidocaldarius [Merone 2010, Del Giudice 2016, Restaino 2018]
- PHP; Saccharolobus solfataricus, Mycobacterium tuberculosis [Restaino 2017, Zhang 2019, Del Giudice 2016]
- PLL; Saccharolobus solfataricus, Sulfolobus acidocaldarius [Del Giudice 2016, Restaino 2018]
- PO.ase; Homo sapiens [Pasca 2010]
- PON; Homo sapiens [Soukharev 2004, Harel 2004]
- PON 1; Homo sapiens [Santanam 2007, Schulpis 2007b]
- PON-1; Homo sapiens [Abd-Allah 2008, Kotani 2008, Popa 2009]
- PON-aryl; Homo sapiens [Schulpis 2007b]
- PON-para; Homo sapiens [Zargari 2016]
- PON1; Homo sapiens, Mus musculus, Bos taurus, Rattus norvegicus, synthetic construct, Oryctolagus cuniculus [La Du 2001, Gaidukov 2005, Khersonsky 2005, Sinan 2006a, Bergmeier 2004, Costa 2005a, Yeung 2005, James 2004, Khersonsky 2006, Draganov 2005, Briseno-Roa 2006, Miyamoto 2005, Aharoni 2004, Kilic 2005, Sumegova 2006, Saruhan 2007, Muacevic-Katanec 2007, Rochu 2007a, Rochu 2007b, Sinan 2006b, Sirivarasai 2007, Can Demirdoegen 2008, Isik 2007, Catano 2006, Yeung 2007]
- PON1; further papers [Renault 2006, Gaidukov 2007, Park 2006, Farid 2008, Efrat 2009, Blum 2008, Alici 2008, Schulpis 2008, Yildiz 2008, Barim 2009, Garces 2008, van den Berg 2008, Parker-Katiraee 2008, Stoltz 2008, Aksoy 2009, Jaichander 2008, Stevens 2008, Hu 2009, Richter 2009, Nguyen 2009, Samra 2010, Ashani 2010, Otto 2010, Gencer 2009, Renault 2010]
- PON1; further papers [Ekinci 2009, Fairchild 2011, Abulimite 2015, Ashani 2016, Ponce-Ruiz 2017, Le 2015, Millenson 2017, Blaha-Nelson 2017, Zhang 2018a, Aggarwal 2016, Bajaj 2015, Yun 2017, Zhang 2018b]
- PON1 (PON1 is an high density lipoprotein-associated enzyme with three activities: paraoxonase, arylesterase and dyazoxonase); Homo sapiens [Camuzcuoglu 2009a]
- PON1 (catalyses the hydrolysis of arylesters, toxic organophosphate compounds, carbamates and lactones, shows higher arylesterase than paraoxonase activity); Homo sapiens [Pasca 2010]
- PON1 (contains arylesterase, paraoxonase, and lactonase activities); Homo sapiens [Rock 2008]
- PON1 (contains paraoxonase and arylesterase activities); Homo sapiens [Kasprzak 2009]
- PON1 (isozyme); Mus musculus, Homo sapiens [Marsillach 2008, Liu 2008]
- PON1 (the calcium-dependent glycoprotein is associated with high-density lipoprotein); Homo sapiens [Kanamori-Kataoka 2009]
- PON1 (the enzyme shows paraoxonase and diazoxonase activities); Homo sapiens [Kotur-Stevuljevic 2008]
- PON1A; Homo sapiens [Brushia 2001]
- PON2; Homo sapiens, Mus musculus [Ng 2001, James 2004]
- PON2 (isozyme); Mus musculus [Marsillach 2008]
- PON3; Rattus norvegicus, Homo sapiens, Oryctolagus cuniculus, Mus musculus [Rodrigo 2003, Draganov 2005, Aharoni 2004]
- POX; Saccharolobus solfataricus [Del Vecchio 2009]
- PTE; Brevundimonas diminuta, Saccharolobus solfataricus, Homo sapiens, Mycobacterium tuberculosis, Streptomyces griseus, Nocardia asteroides [Aubert 2004, Briseno-Roa 2006, Elias 2007, Merone 2005, Carletti 2009, Tsai 2010, Trovaslet-Leroy 2011, Goldsmith 2016, Zhang 2019, Bigley 2015, Ashani 2016, Santillan 2016a, Santillan 2016b]
- PTE S5; Brevundimonas diminuta [Goldsmith 2016]
- Rv0230c; Mycobacterium tuberculosis [Zhang 2019]
- SACI2140 (locus name); Sulfolobus acidocaldarius [Porzio 2007]
- Saci_2140 (locus name); Sulfolobus acidocaldarius [Bzdrenga 2014]
- SacPox; Sulfolobus acidocaldarius [Porzio 2007, Porzio 2013, Bzdrenga 2014, Restaino 2018]
- Sb-PTE; Sphingobium sp. TCM1 [Bigley 2018, Bigley 2019]
- serum paraoxonase; Homo sapiens [Yeung 2004, Briseno-Roa 2006, Harel 2004]
- serum paraoxonase 1; Oryctolagus cuniculus [Blaha-Nelson 2017]
- SisLac (the enzyme also shows activity of 1,4-lactonase (EC 3.1.1.25) and arylesterase (EC 3.1.1.2)); Sulfolobus islandicus [Hiblot 2012a]
- SisPox; Sulfolobus islandicus [Gotthard 2011]
- Sso; Saccharolobus solfataricus [Del Vecchio 2009]
- SSO2522 (locus name); Saccharolobus solfataricus [Ng 2010, Merone 2010, Hiblot 2012b]
- SsoPox; Saccharolobus solfataricus [Elias 2007, Elias 2008, Merone 2010, Hiblot 2012b, Restaino 2017, Del Giudice 2016, Restaino 2018, Jacquet 2017]
- SsoPox (bifunctional enzyme with organophosphate hydrolase and N-acyl homoserine lactonase activities); Saccharolobus solfataricus [Ng 2010]
- type A paraoxonase (i.e. low activity paraoxonase); Homo sapiens [Smolen 1991]
- type B paraoxonase (i.e. high activity paraoxonase); Homo sapiens [Smolen 1991]
- VmoLac; Vulcanisaeta moutnovskia [Hiblot 2015]
- Vmut2255; Vulcanisaeta moutnovskia [Kallnik 2014]
- VmutPLL; Vulcanisaeta moutnovskia [Kallnik 2014]

References:
[Smolen 1991] Smolen, A.; Eckerson, H.W.; Gan, K.N.; Hailat, N.; La Du, B.N. Characteristics of the genetically determined allozymic forms of human serum paraoxonase/arylesterase (1991), Drug Metab. Dispos., 19, 107-112.
[Ng 2001] Ng, C.J.; Wadleigh, D.J.; Gangopadhyay, A.; Hama, S.; Grijalva, V.R.; Navab, M.; Fogelman, A.M.; Reddy, S.T. Paraoxonase-2 is a ubiquitously expressed protein with antioxidant properties and is capable of preventing cell-mediated oxidative modification of low density lipoprotein (2001), J. Biol. Chem., 276, 44444-44449.
[La Du 2001] La Du, B.N.; Billecke, S.; Hsu, C.; Haley, R.W.; Broomfield, C.A. Serum paraoxonase (PON1) isozymes: the quantitative analysis of isozymes affecting individual sensitivity to environmental chemicals (2001), Drug Metab. Dispos., 29, 566-569.
[Rodrigo 2003] Rodrigo, L.; Gil, F.; Hernandez, A.F.; Lopez, O.; Pla, A. Identification of paraoxonase 3 in rat liver microsomes: purification and biochemical properties (2003), Biochem. J., 376, 261-268.
[Brushia 2001] Brushia, R.J.; Forte, T.M.; Oda, M.N.; La Du, B.N.; Bielicki, J.K. Baculovirus-mediated expression and purification of human serum paraoxonase 1A (2001), J. Lipid Res., 42, 951-958.
[Soukharev 2004] Soukharev, S.; Hammond, D.J. A fluorogenic substrate for detection of organophosphatase activity (2004), Anal. Biochem., 327, 140-148.
[Aubert 2004] Aubert, S.D.; Li, Y.; Raushel, F.M. Mechanism for the hydrolysis of organophosphates by the bacterial phosphotriesterase (2004), Biochemistry, 43, 5707-5715.
[Gaidukov 2005] Gaidukov, L.; Tawfik, D.S. High affinity, stability, and lactonase activity of serum paraoxonase PON1 anchored on HDL with ApoA-I (2005), Biochemistry, 44, 11843-11854.
[Khersonsky 2005] Khersonsky, O.; Tawfik, D.S. Structure-reactivity studies of serum paraoxonase PON1 suggest that its native activity is lactonase (2005), Biochemistry, 44, 6371-6382.
[Sinan 2006a] Sinan, S.; Kockar, F.; Gencer, N.; Yildirim, H.; Arslan, O. Amphenicol and macrolide derived antibiotics inhibit paraoxonase enzyme activity in human serum and human hepatoma cells (HepG2) in vitro (2006), Biochemistry (Moscow), 71, 46-50.
[Yeung 2004] Yeung, D.T.; Josse, D.; Nicholson, J.D.; Khanal, A.; McAndrew, C.W.; Bahnson, B.J.; Lenz, D.E.; Cerasoli, D.M. Structure/function analyses of human serum paraoxonase (HuPON1) mutants designed from a DFPase-like homology model (2004), Biochim. Biophys. Acta, 1702, 67-77.
[Bergmeier 2004] Bergmeier, C.; Siekmeier, R.; Gross, W. Distribution spectrum of paraoxonase activity in HDL fractions (2004), Clin. Chem., 50, 2309-2315.
[Costa 2005a] Costa, L.G.; Cole, T.B.; Vitalone, A.; Furlong, C.E. Measurement of paraoxonase (PON1) status as a potential biomarker of susceptibility to organophosphate toxicity (2005), Clin. Chim. Acta, 352, 37-47.
[Yeung 2005] Yeung, D.T.; Lenz, D.E.; Cerasoli, D.M. Analysis of active-site amino-acid residues of human serum paraoxonase using competitive substrates (2005), FEBS J., 272, 2225-2230.
[James 2004] James, R.W.; Deakin, S.P. The importance of high-density lipoproteins for paraoxonase-1 secretion, stability, and activity (2004), Free Radic. Biol. Med., 37, 1986-1994.
[Khersonsky 2006] Khersonsky, O.; Tawfik, D.S. The histidine 115-histidine 134 dyad mediates the lactonase activity of mammalian serum paraoxonases (2006), J. Biol. Chem., 281, 7649-7656.
[Draganov 2005] Draganov, D.I.; Teiber, J.F.; Speelman, A.; Osawa, Y.; Sunahara, R.; La Du, B.N. Human paraoxonases (PON1, PON2, and PON3) are lactonases with overlapping and distinct substrate specificities (2005), J. Lipid Res., 46, 1239-1247.
[Briseno-Roa 2006] Briseno-Roa, L.; Hill, J.; Notman, S.; Sellers, D.; Smith, A.P.; Timperley, C.M.; Wetherell, J.; Williams, N.H.; Williams, G.R.; Fersht, A.R.; Griffiths, A.D. Analogues with fluorescent leaving groups for screening and selection of enzymes that efficiently hydrolyze organophosphorus nerve agents (2006), J. Med. Chem., 49, 246-255.
[Miyamoto 2005] Miyamoto, T.; Takahashi, Y.; Oohashi, T.; Sato, K.; Oikawa, S. Bovine paraoxonase 1 activities in serum and distribution in lipoproteins (2005), J. Vet. Med. Sci., 67, 243-248.
[Harel 2004] Harel, M.; Aharoni, A.; Gaidukov, L.; Brumshtein, B.; Khersonsky, O.; Meged, R.; Dvir, H.; Ravelli, R.B.G.; McCarthy, A.; Toker, L.; Silman, I.; Sussman, J.L.; Tawfik, D.S. Structure and evolution of the serum paraoxonase family of detoxifying and anti-atherosclerotic enzymes (2004), Nat. Struct. Mol. Biol., 11, 412-419.
[Jackson 2005] Jackson, C.J.; Liu, J.W.; Coote, M.L.; Ollis, D.L. The effects of substrate orientation on the mechanism of a phosphotriesterase (2005), Org. Biomol. Chem., 3, 4343-4350.
[Aharoni 2004] Aharoni, A.; Gaidukov, L.; Yagur, S.; Toker, L.; Silman, I.; Tawfik, D.S. Directed evolution of mammalian paraoxonases PON1 and PON3 for bacterial expression and catalytic specialization (2004), Proc. Natl. Acad. Sci. USA, 101, 482-487.
[Roodveldt 2005] Roodveldt, C.; Tawfik, D.S. Directed evolution of phosphotriesterase from Pseudomonas diminuta for heterologous expression in Escherichia coli results in stabilization of the metal-free state (2005), Protein Eng. Des. Sel., 18, 51-58.
[Cho 2006] Cho, C.M.H.; Mulchandani, A.; Chen, W. Functional analysis of organophosphorus hydrolase variants with high degradation activity towards organophosphate pesticides (2006), Protein Eng. Des. Sel., 19, 99-105.
[Kilic 2005] Kilic, S.S.; Aydin, S.; Kilic, N.; Erman, F.; Celik, I. Serum arylesterase and paraoxonase activity in patients with chronic hepatitis (2005), World J. Gastroenterol., 11, 7351-7354.
[Sumegova 2006] Sumegova, K.; Blazicek, P.; Waczulikova, I.; Zitnanova, I.; Durackova, Z. Activity of paraoxonase 1 (PON1) and its relationship to markers of lipoprotein oxidation in healthy Slovaks (2006), Acta Biochim. Pol., 53, 783-787.
[Elias 2007] Elias, M.; Dupuy, J.; Merone, L.; Lecomte, C.; Rossi, M.; Masson, P.; Manco, G.; Chabriere, E. Crystallization and preliminary X-ray diffraction analysis of the hyperthermophilic Sulfolobus solfataricus phosphotriesterase (2007), Acta Crystallogr. Sect. F, 63, 553-555.
[Saruhan 2007] Saruhan, E.; Olgun, A.; Oztuerk, K.; Akman, S.; Erbil, M.K. Age-related paraoxonase activity changes in Turkish population (2007), Ann. N. Y. Acad. Sci., 1100, 218-222.
[Muacevic-Katanec 2007] Muacevic-Katanec, D.; Bradamante, V.; Poljicanin, T.; Reiner, Z.; Babic, Z.; Simeon-Rudolf, V.; Katanec, D. Clinical study on the effect of simvastatin on paraoxonase activity (2007), Arzneimittelforschung, 57, 647-653.
[Santanam 2007] Santanam, N.; Parthasarathy, S. Aspirin is a substrate for paraoxonase-like activity: implications in atherosclerosis (2007), Atherosclerosis, 191, 272-275.
[Jackson 2006] Jackson, C.J.; Carr, P.D.; Kim, H.K.; Liu, J.W.; Herrald, P.; Mitic, N.; Schenk, G.; Smith, C.A.; Ollis, D.L. Anomalous scattering analysis of Agrobacterium radiobacter phosphotriesterase: the prominent role of iron in the heterobinuclear active site (2006), Biochem. J., 397, 501-508.
[Rochu 2007a] Rochu, D.; Chabriere, E.; Renault, F.; Elias, M.; Clery-Barraud, C.; Masson, P. Stabilization of the active form(s) of human paraoxonase by human phosphate-binding protein (2007), Biochem. Soc. Trans., 35, 1616-1620.
[Rochu 2007b] Rochu, D.; Renault, F.; Clery-Barraud, C.; Chabriere, E.; Masson, P. Stability of highly purified human paraoxonase (PON1): Association with human phosphate binding protein (HPBP) is essential for preserving its active conformation(s) (2007), Biochim. Biophys. Acta, 1774, 874-883.
[Sinan 2006b] Sinan, S.; Kockar, F.; Arslan, O. Novel purification strategy for human PON1 and inhibition of the activity by cephalosporin and aminoglikozide derived antibiotics (2006), Biochimie, 88, 565-574.
[Sirivarasai 2007] Sirivarasai, J.; Kaojarern, S.; Yoovathaworn, K.; Sura, T. Paraoxonase (PON1) polymorphism and activity as the determinants of sensitivity to organophosphates in human subjects (2007), Chem. Biol. Interact., 168, 184-192.
[Can Demirdoegen 2008] Can Demirdoegen, B.; Tuerkanoglu, A.; Bek, S.; Sanisoglu, Y.; Demirkaya, S.; Vural, O.; Arinc, E.; Adali, O. Paraoxonase/arylesterase ratio, PON1 192Q/R polymorphism and PON1 status are associated with increased risk of ischemic stroke (2008), Clin. Biochem., 41, 1-9.
[Isik 2007] Isik, A.; Koca, S.S.; Ustundag, B.; Celik, H.; Yildirim, A. Paraoxonase and arylesterase levels in rheumatoid arthritis (2007), Clin. Rheumatol., 26, 342-348.
[Catano 2006] Catano, H.C.; Cueva, J.L.; Cardenas, A.M.; Izaguirre, V.; Zavaleta, A.I.; Carranza, E.; Hernandez, A.F. Distribution of paraoxonase-1 gene polymorphisms and enzyme activity in a Peruvian population (2006), Environ. Mol. Mutagen., 47, 699-706.
[Schulpis 2007b] Schulpis, K.H.; Bartzeliotou, A.; Tsakiris, S.; Gounaris, A.; Papassotiriou, I. Serum paraoxonase/arylesterase activities in phenylketonuric patients on diet (2007), Eur. J. Clin. Nutr., 61, 803-808.
[Merone 2005] Merone, L.; Mandrich, L.; Rossi, M.; Manco, G. A thermostable phosphotriesterase from the archaeon Sulfolobus solfataricus: cloning, overexpression and properties (2005), Extremophiles, 9, 297-305.
[Yeung 2007] Yeung, D.T.; Smith, J.R.; Sweeney, R.E.; Lenz, D.E.; Cerasoli, D.M. Direct detection of stereospecific soman hydrolysis by wild-type human serum paraoxonase (2007), FEBS J., 274, 1183-1191.
[Blum 2006] Blum, M.M.; Loehr, F.; Richardt, A.; Rueterjans, H.; Chen, J.C. Binding of a designed substrate analogue to diisopropyl fluorophosphatase: implications for the phosphotriesterase mechanism (2006), J. Am. Chem. Soc., 128, 12750-12757.
[Renault 2006] Renault, F.; Chabriere, E.; Andrieu, J.; Dublet, B.; Masson, P.; Rochu, D. Tandem purification of two HDL-associated partner proteins in human plasma, paraoxonase (PON1) and phosphate binding protein (HPBP) using hydroxyapatite chromatography (2006), J. Chromatogr. B, 836, 15-21.
[Gaidukov 2007] Gaidukov, L.; Tawfik, D.S. The development of human sera tests for HDL-bound serum PON1 and its lipolactonase activity (2007), J. Lipid Res., 48, 1637-1646.
[Park 2006] Park, C.H.; Nguyen, S.D.; Kim, M.R.; Jeong, T.S.; Sok, D.E. Differential effect of lysophospholipids on activities of human plasma paraoxonase1, either soluble or lipid-bound (2006), Lipids, 41, 371-380.
[Votchitseva 2006b] Votchitseva, Y.A.; Efremenko, E.N.; Varfolomeyev, S.D. Insertion of an unnatural amino acid into the protein structure: preparation and properties of 3-fluorotyrosine-containing organophosphate hydrolase (2006), Russ. Chem. Bull., 55, 369-374.
[Farid 2008] Farid, A.S.; Nakahara, K.; Murakami, N.; Hayashi, T.; Horii, Y. Decreased serum paraoxonase-1 activity during intestinal nematode (Nippostrongylus brasiliensis) infection in rats (2008), Am. J. Trop. Med. Hyg., 78, 770-776.
[Kanamori-Kataoka 2009] Kanamori-Kataoka, M.; Seto, Y. Paraoxonase activity against nerve gases measured by capillary electrophoresis and characterization of human serum paraoxonase (PON1) polymorphism in the coding region (Q192R) (2009), Anal. Biochem., 385, 94-100.
[Abd-Allah 2008] Abd-Allah, G.M.; Mariee, A.D. Nitrite-mediated inactivation of human plasma paraoxonase-1: possible beneficial effect of aromatic amino acids (2008), Appl. Biochem. Biotechnol., 150, 281-288.
[Efrat 2009] Efrat, M.; Rosenblat, M.; Mahmood, S.; Vaya, J.; Aviram, M. Di-oleoyl phosphatidylcholine (PC-18:1) stimulates paraoxonase 1 (PON1) enzymatic and biological activities: in vitro and in vivo studies (2009), Atherosclerosis, 202, 461-469.
[Blum 2008] Blum, M.M.; Timperley, C.M.; Williams, G.R.; Thiermann, H.; Worek, F. Inhibitory potency against human acetylcholinesterase and enzymatic hydrolysis of fluorogenic nerve agent mimics by human paraoxonase 1 and squid diisopropyl fluorophosphatase (2008), Biochemistry, 47, 5216-5224.
[Kotur-Stevuljevic 2008] Kotur-Stevuljevic, J.; Spasic, S.; Jelic-Ivanovic, Z.; Spasojevic-Kalimanovska, V.; Stefanovic, A.; Vujovic, A.; Memon, L.; Kalimanovska-Ostric, D. PON1 status is influenced by oxidative stress and inflammation in coronary heart disease patients (2008), Clin. Biochem., 41, 1067-1073.
[Alici 2008] Alici, H.A.; Ekinci, D.; Beydemir, S. Intravenous anesthetics inhibit human paraoxonase-1 (PON1) activity in vitro and in vivo (2008), Clin. Biochem., 41, 1384-1390.
[Schulpis 2008] Schulpis, K.H.; Barzeliotou, A.; Papadakis, M.; Rodolakis, A.; Antsaklis, A.; Papassotiriou, I.; Vlachos, G.D. Maternal chronic hepatitis B virus is implicated with low neonatal paraoxonase/arylesterase activities (2008), Clin. Biochem., 41, 282-287.
[Yildiz 2008] Yildiz, A.; Gur, M.; Demirbag, R.; Yilmaz, R.; Akyol, S.; Aslan, M.; Erel, O. Paraoxonase and arylesterase activities in untreated dipper and non-dipper hypertensive patients (2008), Clin. Biochem., 41, 779-784.
[Barim 2009] Barim, A.O.; Aydin, S.; Colak, R.; Dag, E.; Deniz, O.; Sahin, I. Ghrelin, paraoxonase and arylesterase levels in depressive patients before and after citalopram treatment (2009), Clin. Biochem., 42, 1076-1081.
[Kasprzak 2009] Kasprzak, M.; Iskra, M.; Majewski, W.; Wielkoszynski, T. Arylesterase and paraoxonase activity of paraoxonase (PON1) affected by ischemia in the plasma of patients with arterial occlusion of the lower limbs (2009), Clin. Biochem., 42, 50-56.
[Garces 2008] Garces, C.; Lopez-Simon, L.; Rubio, R.; Benavente, M.; Cano, B.; Ortega, H.; de Oya, M. High-density lipoprotein cholesterol and paraoxonase 1 (PON1) genetics and serum PON1 activity in prepubertal children in Spain (2008), Clin. Chem. Lab. Med., 46, 809-813.
[Kotani 2008] Kotani, K.; Kimura, S.; Tsuzaki, K.; Sakane, N.; Komada, I.; Schulze, J.; Gugliucci, A. Reduced paraoxonase 1/arylesterase activity and its post-therapeutic increase in obstructive sleep apnea syndrome: A preliminary study (2008), Clin. Chim. Acta, 395, 184-185.
[van den Berg 2008] van den Berg, S.W.; Jansen, E.H.; Kruijshoop, M.; Beekhof, P.K.; Blaak, E.; van der Kallen, C.J.; van Greevenbroek, M.M.; Feskens, E.J. Paraoxonase 1 phenotype distribution and activity differs in subjects with newly diagnosed Type 2 diabetes (the CODAM Study) (2008), Diabet. Med., 25, 186-193.
[Marsillach 2008] Marsillach, J.; Mackness, B.; Mackness, M.; Riu, F.; Beltran, R.; Joven, J.; Camps, J. Immunohistochemical analysis of paraoxonases-1, 2, and 3 expression in normal mouse tissues (2008), Free Radic. Biol. Med., 45, 146-157.
[Liu 2008] Liu, Y.; Mackness, B.; Mackness, M. Comparison of the ability of paraoxonases 1 and 3 to attenuate the in vitro oxidation of low-density lipoprotein and reduce macrophage oxidative stress (2008), Free Radic. Biol. Med., 45, 743-748.
[Camuzcuoglu 2009a] Camuzcuoglu, H.; Arioz, D.T.; Toy, H.; Kurt, S.; Celik, H.; Erel, O. Serum paraoxonase and arylesterase activities in patients with epithelial ovarian cancer (2009), Gynecol. Oncol., 112, 481-485.
[Parker-Katiraee 2008] Parker-Katiraee, L.; Bousiaki, E.; Monk, D.; Moore, G.E.; Nakabayashi, K.; Scherer, S.W. Dynamic variation in allele-specific gene expression of Paraoxonase-1 in murine and human tissues (2008), Hum. Mol. Genet., 17, 3263-3270.
[Rock 2008] Rock, W.; Rosenblat, M.; Miller-Lotan, R.; Levy, A.P.; Elias, M.; Aviram, M. Consumption of wonderful variety pomegranate juice and extract by diabetic patients increases paraoxonase 1 association with high-density lipoprotein and stimulates its catalytic activities (2008), J. Agric. Food Chem., 56, 8704-8713.
[Pasca 2010] Pasca, S.P.; Dronca, E.; Nemes, B.; Kaucsar, T.; Endreffy, E.; Iftene, F.; Benga, I.; Cornean, R.; Dronca, M. Paraoxonase 1 activities and polymorphisms in autism spectrum disorders (2010), J. Cell. Mol. Med., 14, 600-607.
[Stoltz 2008] Stoltz, D.A.; Ozer, E.A.; Taft, P.J.; Barry, M.; Liu, L.; Kiss, P.J.; Moninger, T.O.; Parsek, M.R.; Zabner, J. Drosophila are protected from Pseudomonas aeruginosa lethality by transgenic expression of paraoxonase-1 (2008), J. Clin. Invest., 118, 3123-3131.
[Aksoy 2009] Aksoy, H.; Aksoy, A.N.; Ozkan, A.; Polat, H. Serum lipid profile, oxidative status, and paraoxonase 1 activity in hyperemesis gravidarum (2009), J. Clin. Lab. Anal., 23, 105-109.
[Jaichander 2008] Jaichander, P.; Selvarajan, K.; Garelnabi, M.; Parthasarathy, S. Induction of paraoxonase 1 and apolipoprotein A-I gene expression by aspirin (2008), J. Lipid Res., 49, 2142-2148.
[Elias 2008] Elias, M.; Dupuy, J.; Merone, L.; Mandrich, L.; Porzio, E.; Moniot, S.; Rochu, D.; Lecomte, C.; Rossi, M.; Masson, P.; Manco, G.; Chabriere, E. Structural basis for natural lactonase and promiscuous phosphotriesterase activities (2008), J. Mol. Biol., 379, 1017-1028.
[Stevens 2008] Stevens, R.C.; Suzuki, S.M.; Cole, T.B.; Park, S.S.; Richter, R.J.; Furlong, C.E. Engineered recombinant human paraoxonase 1 (rHuPON1) purified from Escherichia coli protects against organophosphate poisoning (2008), Proc. Natl. Acad. Sci. USA, 105, 12780-12784.
[Hu 2009] Hu, X.; Jiang, X.; Lenz, D.E.; Cerasoli, D.M.; Wallqvist, A. In silico analyses of substrate interactions with human serum paraoxonase 1 (2009), Proteins, 75, 486-498.
[Richter 2009] Richter, R.J.; Jarvik, G.P.; Furlong, C.E. Paraoxonase 1 (PON1) status and substrate hydrolysis (2009), Toxicol. Appl. Pharmacol., 235, 1-9.
[Nguyen 2009] Nguyen, S.D.; Hung, N.D.; Cheon-Ho, P.; Ree, K.M.; Dai-Eun, S. Oxidative inactivation of lactonase activity of purified human paraoxonase 1 (PON1) (2009), Biochim. Biophys. Acta, 1790, 155-160.
[Popa 2009] Popa, C.; van Tits, L.J.; Barrera, P.; Lemmers, H.L.; van den Hoogen, F.H.; van Riel, P.L.; Radstake, T.R.; Netea, M.G.; Roest, M.; Stalenhoef, A.F. Anti-inflammatory therapy with tumour necrosis factor alpha inhibitors improves high-density lipoprotein cholesterol antioxidative capacity in rheumatoid arthritis patients (2009), Ann. Rheum. Dis., 68, 868-872.
[Samra 2010] Samra, Z.Q.; Shabir, S.; Rehmat, Z.; Zaman, M.; Nazir, A.; Dar, N.; Athar, M.A. Synthesis of cholesterol-conjugated magnetic nanoparticles for purification of human paraoxonase 1 (2010), Appl. Biochem. Biotechnol., 162, 671-686.
[Ashani 2010] Ashani, Y.; Gupta, R.D.; Goldsmith, M.; Silman, I.; Sussman, J.L.; Tawfik, D.S.; Leader, H. Stereo-specific synthesis of analogs of nerve agents and their utilization for selection and characterization of paraoxonase (PON1) catalytic scavengers (2010), Chem. Biol. Interact., 187, 362-369.
[Otto 2010] Otto, T.C.; Kasten, S.A.; Kovaleva, E.; Liu, Z.; Buchman, G.; Tolosa, M.; Davis, D.; Smith, J.R.; Balcerzak, R.; Lenz, D.E.; Cerasoli, D.M. Purification and characterization of functional human paraoxonase-1 expressed in Trichoplusia ni larvae (2010), Chem. Biol. Interact., 187, 388-392.
[Gencer 2009] Gencer, N.; Arslan, O. Purification human PON1Q192 and PON1R192 isoenzymes by hydrophobic interaction chromatography and investigation of the inhibition by metals (2009), J. Chromatogr. B, 877, 134-140.
[Renault 2010] Renault, F.; Carus, T.; Clery-Barraud, C.; Elias, M.; Chabriere, E.; Masson, P.; Rochu, D. Integrative analytical approach by capillary electrophoresis and kinetics under high pressure optimized for deciphering intrinsic and extrinsic cofactors that modulate activity and stability of human paraoxonase (PON1) (2010), J. Chromatogr. B, 878, 1346-1355.
[Ekinci 2009] Ekinci, D.; Beydemir, S. Effect of some analgesics on paraoxonase-1 purified from human serum (2009), J. Enzyme Inhib. Med. Chem., 24, 1034-1039.
[Carletti 2009] Carletti, E.; Jacquamet, L.; Loiodice, M.; Rochu, D.; Masson, P.; Nachon, F. Update on biochemical properties of recombinant Pseudomonas diminuta phosphotriesterase (2009), J. Enzyme Inhib. Med. Chem., 24, 1045-1055.
[Fairchild 2011] Fairchild, S.Z.; Peterson, M.W.; Hamza, A.; Zhan, C.G.; Cerasoli, D.M.; Chang, W.E. Computational characterization of how the VX nerve agent binds human serum paraoxonase 1 (2011), J. Mol. Model., 17, 97-109.
[Tsai 2010] Tsai, P.C.; Bigley, A.; Li, Y.; Ghanem, E.; Cadieux, C.L.; Kasten, S.A.; Reeves, T.E.; Cerasoli, D.M.; Raushel, F.M. Stereoselective hydrolysis of organophosphate nerve agents by the bacterial phosphotriesterase (2010), Biochemistry, 49, 7978-7987.
[Trovaslet-Leroy 2011] Trovaslet-Leroy, M.; Musilova, L.; Renault, F.; Brazzolotto, X.; Misik, J.; Novotny, L.; Froment, M.T.; Gillon, E.; Loiodice, M.; Verdier, L.; Masson, P.; Rochu, D.; Jun, D.; Nachon, F. Organophosphate hydrolases as catalytic bioscavengers of organophosphorus nerve agents (2011), Toxicol. Lett., 206, 14-23.
[Del Vecchio 2009] Del Vecchio, P.; Elias, M.; Merone, L.; Graziano, G.; Dupuy, J.; Mandrich, L.; Carullo, P.; Fournier, B.; Rochu, D.; Rossi, M.; Masson, P.; Chabriere, E.; Manco, G. Structural determinants of the high thermal stability of SsoPox from the hyperthermophilic archaeon Sulfolobus solfataricus (2009), Extremophiles, 13, 461-470.
[Gotthard 2011] Gotthard, G.; Hiblot, J.; Elias, M.; Chabriere, E. Crystallization and preliminary X-ray diffraction analysis of the hyperthermophilic Sulfolobus islandicus lactonase (2011), Acta Crystallogr. Sect. F, 67, 354-357.
[Ng 2010] Ng, F.S.; Wright, D.M.; Seah, S.Y. Characterization of a phosphotriesterase-like lactonase from Sulfolobus solfataricus and its immobilization for disruption of quorum sensing (2010), Appl. Environ. Microbiol., 77, 1181-1186.
[Porzio 2007] Porzio, E.; Merone, L.; Mandrich, L.; Rossi, M.; Manco, G. A new phosphotriesterase from Sulfolobus acidocaldarius and its comparison with the homologue from Sulfolobus solfataricus (2007), Biochimie, 89, 625-636.
[Merone 2010] Merone, L.; Mandrich, L.; Porzio, E.; Rossi, M.; Müller, S.; Reiter, G.; Worek, F.; Manco, G. Improving the promiscuous nerve agent hydrolase activity of a thermostable archaeal lactonase (2010), Bioresour. Technol., 101, 9204-9212.
[Porzio 2013] Porzio, E.; Di, Gennaro, S.; Palma, A.; Manco, G. Mn2+ modulates the kinetic properties of an archaeal member of the PLL family (2013), Chem. Biol. Interact., 203, 251-256.
[Hiblot 2012a] Hiblot, J.; Gotthard, G.; Chabriere, E.; Elias, M. Structural and enzymatic characterization of the lactonase SisLac from Sulfolobus islandicus (2012), PLoS One, 7, e47028.
[Hiblot 2012b] Hiblot, J.; Gotthard, G.; Chabriere, E.; Elias, M. Characterisation of the organophosphate hydrolase catalytic activity of SsoPox (2012), Sci. Rep., 2, 779.
[Bzdrenga 2014] Bzdrenga, J.; Hiblot, J.; Gotthard, G.; Champion, C.; Elias, M.; Chabriere, E. SacPox from the thermoacidophilic crenarchaeon Sulfolobus acidocaldarius is a proficient lactonase (2014), BMC Res. Notes, 7, 333.
[Kallnik 2014] Kallnik, V.; Bunescu, A.; Sayer, C.; Bräsen, C.; Wohlgemuth, R.; Littlechild, J.; Siebers, B. Characterization of a phosphotriesterase-like lactonase from the hyperthermoacidophilic crenarchaeon Vulcanisaeta moutnovskia (2014), J. Biotechnol., 190, 11-17.
[Hiblot 2015] Hiblot, J.; Bzdrenga, J.; Champion, C.; Chabriere, E.; Elias, M. Crystal structure of VmoLac, a tentative quorum quenching lactonase from the extremophilic crenarchaeon Vulcanisaeta moutnovskia (2015), Sci. Rep., 5, 8372.
[Jackson 2014] Jackson, C.J.; Carville, A.; Ward, J.; Mansfield, K.; Ollis, D.L.; Khurana, T.; Bird, S.B. Use of OpdA, an organophosphorus (OP) hydrolase, prevents lethality in an African green monkey model of acute OP poisoning (2014), Toxicology, 317, 1-5.
[Restaino 2017] Restaino, O.F.; Borzacchiello, M.G.; Scognamiglio, I.; Porzio, E.; Manco, G., Fedele, L., Donatiello, C., De Rosa, M.; Schiraldi, C. Boosted large-scale production and purification of a thermostable archaeal phosphotriesterase-like lactonase for organophosphate decontamination (2017), J. Ind. Microbiol. Biotechnol., 44, 363-375.
[Abulimite 2015] Abulimite, Z.; Mu, X.; Xiao, S.; Liu, M.; Li, Q.; Chen, G. New chemiluminescent substrates of paraoxonase 1 with improved specificity synthesis and properties (2015), Appl. Biochem. Biotechnol., 176, 301-316 .
[Goldsmith 2016] Goldsmith, M.; Eckstein, S.; Ashani, Y.; Greisen, P.; Leader, H.; Sussman, J.L.; Aggarwal, N.; Ovchinnikov, S.; Tawfik, D.S.; Baker, D.; Thiermann, H.; Worek, F. Catalytic efficiencies of directly evolved phosphotriesterase variants with structurally different organophosphorus compounds in vitro (2016), Arch. Toxicol., 90, 2711-2724 .
[Zhang 2019] Zhang, L.; Wang, H.; Liu, X.; Zhou, W.; Rao, Z. The crystal structure of the phosphotriesterase from M. tuberculosis, another member of phosphotriesterase-like lactonase family (2019), Biochem. Biophys. Res. Commun., 510, 224-229 .
[Bigley 2015] Bigley, A.N.; Mabanglo, M.F.; Harvey, S.P.; Raushel, F.M. Variants of phosphotriesterase for the enhanced detoxification of the chemical warfare agent VR (2015), Biochemistry, 54, 5502-5512 .
[Bigley 2018] Bigley, A.N.; Narindoshvili, T.; Xiang, D.F.; Raushel, F.M. Multiple reaction products from the hydrolysis of chiral and prochiral organophosphate substrates by the phosphotriesterase from Sphingobium sp. TCM1 (2018), Biochemistry, 57, 1842-1846 .
[Bigley 2019] Bigley, A.N.; Xiang, D.F.; Narindoshvili, T.; Burgert, C.W.; Hengge, A.C.; Raushel, F.M. Transition State Analysis of the Reaction Catalyzed by the Phosphotriesterase from Sphingobium sp. TCM1 (2019), Biochemistry, 58, 1246-1259 .
[Del Giudice 2016] Del Giudice, I.; Coppolecchia, R.; Merone, L.; Porzio, E.; Carusone, T.M.; Mandrich, L.; Worek, F.; Manco, G. An efficient thermostable organophosphate hydrolase and its application in pesticide decontamination (2016), Biotechnol. Bioeng., 113, 724-734 .
[Restaino 2018] Restaino, O.F.; Borzacchiello, M.G.; Scognamiglio, I.; Fedele, L.; Alfano, A.; Porzio, E.; Manco, G.; De Rosa, M.; Schiraldi, C. High yield production and purification of two recombinant thermostable phosphotriesterase-like lactonases from Sulfolobus acidocaldarius and Sulfolobus solfataricus useful as bioremediation tools and bioscavengers (2018), BMC Biotechnol., 18, 18 .
[Ashani 2016] Ashani, Y.; Leader, H.; Aggarwal, N.; Silman, I.; Worek, F.; Sussman, J.L.; Goldsmith, M. Invitro evaluation of the catalytic activity of paraoxonases and phosphotriesterases predicts the enzyme circulatory levels required for invivo protection against organophosphate intoxications (2016), Chem. Biol. Interact., 259, 252-256 .
[Ponce-Ruiz 2017] Ponce-Ruiz, N.; Murillo-Gonzalez, F.E.; Rojas-Garcia, A.E.; Mackness, M.; Bernal-Hernandez, Y.Y.; Barron-Vivanco, B.S.; Gonzalez-Arias, C.A.; Medina-Diaz, I.M. Transcriptional regulation of human paraoxonase 1 by nuclear receptors (2017), Chem. Biol. Interact., 268, 77-84 .
[Le 2015] Le, Q.A.; Chang, R.; Kim, Y.H. Rational design of paraoxonase 1 (PON1) for the efficient hydrolysis of organophosphates (2015), Chem. Commun. (Camb.), 51, 14536-14539 .
[Millenson 2017] Millenson, M.E.; Braun, J.M.; Calafat, A.M.; Barr, D.B.; Huang, Y.T.; Chen, A.; Lanphear, B.P.; Yolton, K. Urinary organophosphate insecticide metabolite concentrations during pregnancy and childrens interpersonal, communication, repetitive, and stereotypic behaviors at 8 years of age the home study (2017), Environ. Res., 157, 9-16 .
[Zargari 2016] Zargari, M.; Sharafeddin, F.; Mahrooz, A.; Alizadeh, A.; Masoumi, P. The common variant Q192R at the paraoxonase 1 (PON1) gene and its activity are responsible for a portion of the altered antioxidant status in type 2 diabetes (2016), Exp. Biol. Med., 241, 1489-1496 .
[Santillan 2016a] Santillan, J.Y.; Dettorre, L.A.; Lewkowicz, E.S.; Iribarren, A.M. New and highly active microbial phosphotriesterase sources (2016), FEMS Microbiol. Lett., 363, fnw276.
[Blaha-Nelson 2017] Blaha-Nelson, D.; Krueger, D.M.; Szeler, K.; Ben-David, M.; Kamerlin, S.C. Active site hydrophobicity and the convergent evolution of paraoxonase activity in structurally divergent enzymes the case of serum paraoxonase 1 (2017), J. Am. Chem. Soc., 139, 1155-1167 .
[Zhang 2018a] Zhang, H.; Yang, L.; Ma, Y.Y.; Zhu, C.; Lin, S.; Liao, R.Z. Theoretical studies on catalysis mechanisms of serum paraoxonase 1 and phosphotriesterase diisopropyl fluorophosphatase suggest the alteration of substrate preference from paraoxonase to DFP (2018), Molecules, 23, 1660.
[Aggarwal 2016] Aggarwal, G.; Prajapati, R.; Tripathy, R.K.; Bajaj, P.; Iyengar, A.R.; Sangamwar, A.T.; Pande, A.H. Toward understanding the catalytic mechanism of human paraoxonase 1 site-specific mutagenesis at position 192 (2016), PLoS ONE, 11, e0147999 .
[Bajaj 2015] Bajaj, P.; Tripathy, R.K.; Aggarwal, G.; Pande, A.H. Expression and purification of biologically active recombinant human paraoxonase 1 from inclusion bodies of Escherichia coli (2015), Protein Expr. Purif., 115, 95-101 .
[Yun 2017] Yun, H.; Yu, J.; Kim, S.; Lee, N.; Lee, J.; Lee, S.; Kim, N.D.; Yu, C.; Rho, J. Expression and purification of biologically active recombinant human paraoxonase 1 from a Drosophila S2 stable cell line (2017), Protein Expr. Purif., 131, 34-41 .
[Jacquet 2017] Jacquet, P.; Hiblot, J.; Daude, D.; Bergonzi, C.; Gotthard, G.; Armstrong, N.; Chabriere, E.; Elias, M. Rational engineering of a native hyperthermostable lactonase into a broad spectrum phosphotriesterase (2017), Sci. Rep., 7, 16745 .
[Santillan 2016b] Santillan, J.Y.; Dettorre, L.A.; Lewkowicz, E.S.; Iribarren, A.M. New and highly active microbial phosphotriesterase sources (2016), FEMS Microbiol. Lett., 363, fnw276 .
[Zhang 2018b] Zhang, H.; Yang, L.; Ma, Y.Y.; Zhu, C.; Lin, S.; Liao, R.Z. Theoretical studies on catalysis mechanisms of serum paraoxonase 1 and phosphotriesterase diisopropyl fluorophosphatase suggest the alteration of substrate preference from paraoxonase to DFP (2018), Molecules, 23, E1660 .